BTG3 (BTG family, member 3)
Signalling relations curated in SPIKE. Organism: Homo sapiens.

- Downstream: BTG3 inhibits (-) PER2 by mrna stability [Alvarez-Saavedra 2011, PMID 21118894]
- Interacts with: ATXN1 (IP) [PMID 16713569]; E2F1 (IP) [PMID 17690688]; CNOT8 (IP) [PMID 16713569]